L-arginine biosynthesis in Methylibium petroleiphilum (strain ATCC BAA-1232 / LMG 22953 / PM1)

Class: Amino-acid biosynthesis

Sub-pathway: L-arginine from L-ornithine and carbamoyl phosphate
Step 2 of 3: Argininosuccinate synthase, gene argG (Mpe_A3035), UniProt A2SK99, EC 6.3.4.5
  L-citrulline + L-aspartate + ATP = 2-(N(omega)-L-arginino)succinate + AMP + diphosphate + H(+) [RHEA:10932]
  Location: Cytoplasm
  Evidence for the pathway: by sequence model
Step 3 of 3: Argininosuccinate lyase, gene argH (Mpe_A1111), UniProt A2SET3, EC 4.3.2.1
  2-(N(omega)-L-arginino)succinate = fumarate + L-arginine [RHEA:24020]
  Location: Cytoplasm
  Evidence for the pathway: by sequence model

Sub-pathway: N(2)-acetyl-L-ornithine from L-glutamate
Step 2 of 4: Acetylglutamate kinase, gene argB (Mpe_A0499), UniProt A2SD22, EC 2.7.2.8
  N-acetyl-L-glutamate + ATP = N-acetyl-L-glutamyl 5-phosphate + ADP [RHEA:14629]
  Location: Cytoplasm
  Evidence for the pathway: by sequence model
